adss1 (ZFIN:ZDB-GENE-040516-18)
GO-CAM causal activity model. Organism: Danio rerio.

Annotated activities:
- adss1 acts causally upstream of or within muscle cell cellular homeostasis [mutant phenotype: PMID 27434589]
- adss1 acts causally upstream of or within skeletal muscle fiber development [mutant phenotype: PMID 26506222]